Ras association domain-containing protein 2/4
KEGG ortholog K09851
Symbol: RASSF2_4

[Pathways]
* Hippo signaling pathway - fly (map04391)
* Hippo signaling pathway - multiple species (map04392)

[Genes in model organisms]
* Homo sapiens (human): RASSF4, RASSF2
* Mus musculus (house mouse): Rassf4, Rassf2
* Drosophila melanogaster (fruit fly): Rassf
* Rattus norvegicus (rat): Rassf2, Rassf4
* Danio rerio (zebrafish): rassf2b, rassf2a, rassf4a

[References]
* Vos MD et al. RASSF2 is a novel K-Ras-specific effector and potential tumor suppressor. J Biol Chem 278:28045-51 (2003) doi:10.1074/jbc.M300554200
* Eckfeld K et al. RASSF4/AD037 is a potential ras effector/tumor suppressor of the RASSF family. Cancer Res 64:8688-93 (2004) doi:10.1158/0008-5472.CAN-04-2065
* Ikeda M et al. Ras-association domain family protein 6 induces apoptosis via both caspase-dependent and caspase-independent pathways. Exp Cell Res 313:1484-95 (2007) doi:10.1016/j.yexcr.2007.02.013
